Curated chemical-gene interactions, Comparative Toxicogenomics Database
Organism: Mus musculus

The compound results in decreased expression of mRNA:
- Agrp, Npy (PMID 12086938)

The compound analog results in increased phosphorylation of protein:
- Insr (PMID 29217773)

The compound results in decreased activity of protein:
- Ptpn1 (PMID 29894845)

Interactions in context:
- the compound affects the reaction [Dietary Fats affects the phosphorylation of AKT1 protein] (PMID 28899902)
- the compound inhibits the reaction [Tunicamycin results in increased expression of ATF6 protein] (PMID 29894845)
- the compound affects the reaction [Dietary Fats affects the expression of CCL2 mRNA] (PMID 28899902)
- the compound inhibits the reaction [Tunicamycin results in increased expression of HSPA5 protein] (PMID 29894845)
- the compound inhibits the reaction [Dietary Fats results in increased expression of INS1 protein] (PMID 20075852, 28899902)
- the compound inhibits the reaction [Dietary Fats results in increased expression of LEP protein] (PMID 20075852)
- the compound affects the reaction [Dietary Fats affects the phosphorylation of MAPK14 protein] (PMID 28899902)
- the compound affects the reaction [Dietary Fats affects the phosphorylation of PRKAA1 protein] (PMID 28899902)

Effects on cell and tissue processes:
- the compound results in decreased adult feeding behavior (PMID 25623533)
- the compound results in decreased adult feeding behavior, in Cerebral Ventricles, Paraventricular Hypothalamic Nucleus (PMID 12086938)
- the compound inhibits the reaction [Dietary Fats results in increased cholesterol biosynthetic process], in Serum (PMID 28899902)
- the compound results in decreased cholesterol biosynthetic process, in Serum (PMID 28899902)
- the compound inhibits the reaction [APP protein mutant form results in decreased cognition], in Hippocampus (PMID 31915254)
- the compound inhibits the reaction [[Tunicamycin results in increased response to endoplasmic reticulum stress] which results in decreased endothelial cell activation], in Mesenteric Arteries, Endothelial Cells (PMID 29894845)
- the compound results in increased positive regulation of cardiac muscle cell proliferation, in Heart, Myocytes, Cardiac (PMID 29302341)
- the compound results in increased positive regulation of cardiac muscle tissue regeneration, in Heart (PMID 29302341)
- the compound inhibits the reaction [APP protein mutant form results in increased positive regulation of inflammatory response], in Hippocampus (PMID 31915254)
- the compound inhibits the reaction [APP protein mutant form results in decreased positive regulation of neuron death], in Hippocampus (PMID 31915254)
- the compound results in increased positive regulation of satellite cell activation involved in skeletal muscle regeneration, in Hindlimb, Muscle, Skeletal, Satellite Cells, Skeletal Muscle (PMID 29302341)
- the compound affects regulation of cell size, in Adipose Tissue, White, Adipocytes (PMID 20075852)
- the compound inhibits the reaction [Dietary Fats affects regulation of cell size], in Adipose Tissue, White, Adipocytes (PMID 20075852)
- the compound affects regulation of fat cell proliferation, in Adipose Tissue (PMID 20075852)
- the compound inhibits the reaction [Dietary Fats affects regulation of fat cell proliferation], in Adipose Tissue (PMID 20075852)
- the compound inhibits the reaction [Dietary Fats results in increased triglyceride biosynthetic process], in Serum (PMID 28899902)
- the compound results in decreased triglyceride biosynthetic process, in Serum (PMID 28899902)

Compound: 3-N-1(spermine)-7, 24-dihydroxy-5-cholestane 24-sulfate (MeSH C441128)
